# MAP3K4
Organism: Homo sapiens
Identifier: Q9Y6R4
Protein name: Mitogen-activated protein kinase kinase kinase 4

Regulation collected from pathway and interaction resources:
MAP2K6 (Dual specificity mitogen-activated protein kinase kinase 6) acts on MAP3K4 [BioGRID, HINT, HPRD, InnateDB, Lit-BM-17, PhosphoPoint, SPIKE; PMID 17726008, 12052864, 15866172, 16157600, 9305639, 9841871, 25241761, 17145710]
GADD45B (Growth arrest and DNA damage-inducible protein GADD45 beta) activates MAP3K4 [HINT, HPRD, InnateDB, IntAct, Lit-BM-17, SPIKE, Wang; PMID 12052864, 16256071, 33961781, 9827804, 14743220, 17145710]
MAP3K4 (Mitogen-activated protein kinase kinase kinase 4) activates MAP3K4 [HINT, HPRD, Kinexus, Lit-BM-17, NetPath, PhosphoSite, SIGNOR, iPTMnet; PMID 12052864, 17726008, 17242196, 15262978, 9305638]
GADD45A (Growth arrest and DNA damage-inducible protein GADD45 alpha) activates MAP3K4 [Cui2007, HINT, HPRD, Lit-BM-17, SPIKE, Wang; PMID 12052864, 33961781, 9827804, 17145710]
GADD45G (Growth arrest and DNA damage-inducible protein GADD45 gamma) activates MAP3K4 [HINT, HPRD, InnateDB, IntAct, KEGG, Lit-BM-17, SPIKE, Wang; PMID 12052864, 33961781, 9827804, 17145710]
AXIN1 (Axin-1) activates MAP3K4 [CA1, CancerCellMap, Cui2007, HPRD, NetPath, SIGNOR, SPIKE, SignaLink3, Wang; PMID 12878610, 15262978, 23331499]
CDC42 (Cell division control protein 42 homolog) activates MAP3K4 [BioGRID, CancerCellMap, Cui2007, HPRD, Lit-BM-17, NetPath, SPIKE, Wang; PMID 9079650, 9305638, 25241761]
PTK2B (Protein-tyrosine kinase 2-beta) activates MAP3K4 [HPRD, SPIKE, Wang; PMID 15881658, 15601262]
BUB1B (Mitotic checkpoint serine/threonine-protein kinase BUB1 beta) acts on MAP3K4 [HPRD, PhosphoPoint; PMID 9482735]
DIXDC1 (Dixin) inhibits MAP3K4 [HPRD, NetPath, SPIKE, Wang; PMID 15262978]
GSK3B (Glycogen synthase kinase-3 beta) inhibits MAP3K4 [SIGNOR; PMID 17726008]
MAP2K1 (Dual specificity mitogen-activated protein kinase kinase 1) acts on MAP3K4 [HPRD, PhosphoPoint; PMID 9841871]
MAPK13 (Mitogen-activated protein kinase 13) acts on MAP3K4 [HPRD, PhosphoPoint; PMID 9841871]
PTPN11 (Tyrosine-protein phosphatase non-receptor type 11) inhibits MAP3K4 [DEPOD, HPRD, Wang; PMID 15601262]
RAC1 (Ras-related C3 botulinum toxin substrate 1) activates MAP3K4 [CancerCellMap, HPRD, NetPath, SPIKE; PMID 9305638]
TRAF4 (TNF receptor-associated factor 4) activates MAP3K4 [HPRD, Wang; PMID 16157600]
Signalling regulators without a cited paper, each activates MAP3K4: AKT1 [Cui2007, Wang]; PAK1, PAK2 [Wang]
AR (Androgen receptor) regulates transcription of MAP3K4 [HTRIdb; PMID 20610535]
TAL1 (T-cell acute lymphocytic leukemia protein 1) induces transcription of MAP3K4 [HTRI, HTRIdb, DoRothEA confidence D; PMID 20028976]
hsa-miR-148a targets the mRNA of MAP3K4 [miRTarBase; PMID 26253263]
Phosphorylation at Thr1494 by MAP3K4 [PhosphoSite, RLIMS-P, SIGNOR; PMID 17242196]
Binding partners, no direction known: CAMK2A [Cui2007, Wang]; CCP110 [SPIKE; PMID 20936779]; CNTRL [SPIKE; PMID 20936779]; CTNND1 [Cui2007, Wang]; TPR [SPIKE; PMID 20936779]; WASL [Cui2007, Wang]; YWHAZ [SPIKE; PMID 20936779]

Intercellular roles and location: intracellular, receptor
SIGNOR pathways: P38 Signaling
NetPath pathways: Epidermal growth factor receptor (EGFR); Interleukin-6 (IL-6); Wnt
SignaLink pathways: Receptor tyrosine kinase